A KEGG ortholog group

[Pathways]
* Phospholipase D signaling pathway (map04072)
* Endocytosis (map04144)
* Phagosome (map04145)
* Fc gamma R-mediated phagocytosis (map04666)
* Synaptic vesicle cycle (map04721)
* Endocrine and other factor-regulated calcium reabsorption (map04961)
* Bacterial invasion of epithelial cells (map05100)
* Salmonella infection (map05132)

[Diseases]
* Charcot-Marie-Tooth disease (H00264)
* Centronuclear myopathy (H00700)
* Lethal congenital contractural syndrome (H00865)

[Functional classification]
* KEGG Orthology (KO) > Brite Hierarchies > Protein families: genetic information processing > Membrane trafficking
* Enzymes > 3. Hydrolases > 3.6  Acting on acid anhydrides > 3.6.5  Acting on GTP to facilitate cellular and subcellular movement > 3.6.5.5  dynamin GTPase
* Membrane trafficking > Endocytosis > Clathrin-mediated endocytosis > Dynamin
* Membrane trafficking > Endocytosis > Lipid raft mediated endocytosis > Caveolin-mediated endocytosis
* Membrane trafficking > Endocytosis > Lipid raft mediated endocytosis > RhoA-dependent endocytosis

The ortholog described above: dynamin 2
KEGG ortholog K23484
Symbol: DNM2
EC: 3.6.5.5

[Genes in model organisms]
* Homo sapiens (human): DNM2
* Mus musculus (house mouse): Dnm2
* Rattus norvegicus (rat): Dnm2
* Danio rerio (zebrafish): dnm2b, dnm2a

[Cross-references]
* TC: 8.A.34.1.4 1.R.1.1.1

[References]
* Diatloff-Zito C et al. Isolation of an ubiquitously expressed cDNA encoding human dynamin II, a member of the large GTP-binding protein family. Gene 163:301-6 (1995) PMID:7590285
